MNXR203777: reaction in the MetaNetX namespace

Reaction: CTP + amikacin = diphosphate + 4'-cytidylylamikacin
Mass and charge balanced.

The same reaction in each source database:
- Rhea 83735: amikacin + CTP = 4'-cytidylylamikacin + diphosphate
